Ortholog: chromate reductase, NAD(P)H dehydrogenase (quinone)
KEGG ortholog K19784
Symbol: chrR, NQR

Functional classification:
  KEGG Orthology (KO) > Not Included in Pathway or Brite > Unclassified: metabolism > Secondary metabolism

Genes in model organisms:
  Arabidopsis thaliana (thale cress): NQR
  Escherichia coli K-12 MG1655: yieF
  Oryza sativa japonica (Japanese rice): OsJ_04792, OsJ_04795
  Pseudomonas aeruginosa PAO1: PA1204

Cross-references:
  COG: COG0431

References:
  Ackerley DF et al. Chromate-reducing properties of soluble flavoproteins from Pseudomonas putida and Escherichia coli. Appl Environ Microbiol 70:873-82 (2004) PMID:14766567
  Sparla F et al. Cloning and heterologous expression of NAD(P)H:quinone reductase of Arabidopsis thaliana, a functional homologue of animal DT-diaphorase. FEBS Lett 463:382-6 (1999) PMID:10606758
